HspR regulon
Corynebacterium kroppenstedtii DSM 44385, RegPrecise 3

Biological process: Heat shock response
Effector: Heat shock
Regulator family: MerR
Regulator locus tag: ckrop_0284
Regulog: HspR - Corynebacteriaceae
Regulator type: Transcription factor
Regulation mode: repressor
Size: 3 genes in 2 operons
Method: comparative genomics reconstruction; positions are relative to the first gene's start codon

Regulated operons:
- dnaK-grpE. Sites: TTGAGCGAGTAAGACTCAA at -205 (score 5); TTGAGTCTGATTCACTCAG at -139 (score 4.5). Genes: dnaK (ckrop_0278): Chaperone protein DnaK; grpE (ckrop_0279): Heat shock protein GrpE.
- clpB. Sites: TTGAGTGGAATAGACTCAA at -229 (score 6.7); TTGCGTGACGTACACTCAA at -177 (score 5). Genes: clpB (ckrop_0294): ATP-dependent chaperone ClpB.
